RTL10: pathway-derived functional interactions
Reactome functional interaction network. Organism: Homo sapiens.

- RTL10 is acted on by [expression control] EP300, JUN.